Interference, nuclear localization of NFAT
Key event 979, AOP-Wiki

Level of organisation: Molecular
Organ: immune system
Component: process genetic interference (MI:0254), object NFAT protein (PR:000003112), action increased
Upstream events: Inhibition, Calcineurin Activity
Downstream events: Reduction, NFAT/AP-1 complex formation
Taxa (evidence): Homo sapiens (high), Mus musculus (high)
Life stages: All life stages (high)
Sex: Unspecific (high)

Part of:
- Inhibition of Calcineurin Activity Leading to Impaired T-Cell Dependent Antibody Response (AOP 154, as key event)

How it works:
The nuclear factor of activated T cells (NFAT) is a substrate of calcineurin (CN) (Rao et al. 1997). A NFAT has an N-terminal with a plurality of SP motifs rich in serine and proline, which are controlled by means of phosphorylation and dephosphorylation. There is a nuclear localization signal (NLS) held between these SP regions as well as a nuclear export signal (NES) in the N-terminal adjacent to the SP motifs (Beals et al. 1997, Zhu and McKeon 1999, Serfling et al. 2000). SP motifs ordinarily are phosphorylated, which covers the NLS and leaves the NES exposed, so that NFAT localizes in cytoplasm. When SP motifs are dephosphorylated by activated CN, the NLS is exposed and the NES is covered, thereby promoting nuclear localization of NFAT (Matsuda and Koyasu 2000, Zhu and McKeon 1999). When T-cell activation takes place, T-cell–receptor- mediated stimulus increases the intracellular concentration of calcium and activates a regulatory subunit (CnB), which subsequently induces a catalytic subunit (CnA) phosphatase activation, leading to dephosphorylation of NFAT thereby promoting nuclear localization of NFAT. CNI-immunophilin complexes inhibit CN phosphatase activation, thereby interfering with NFAT nuclear localization (Bhattacharyya et al.2011).
Concentration-dependent reduction of in vitro nuclear localization of NFAT was evident at concentrations from 0.1 nM (Jurkat T cells) or 10nM (human CD4+ T cells) and up to 1 μM (1000 nM) under the conditions of 2 hours treatment (Maguire et al. 2013).

How it is measured or detected:
Nuclear translocation of NFAT can be tested by imaging flowcytometer, in which lymphocytes are treated with fluorescence-labeled anti-NFAT antibody and DAPI (nuclear stain) and intracellular distribution of NFAT is analyzed by imaging flowcytometry with image analysis (Maguire O et al. 2013).
Interference with translocation of NFAT to the nucleus can be detected using gel mobility shift assays of nuclear or cytoplasmic extracts electrophoresed with end-labeled NFAT-binding site from human IL-2 enhancer (Flanagan et al. 1991).

Taxonomic applicability:
NFAT expresses in B cells, mast cells, neutrophils, granulocytes, dendritic cells, macrophages, and natural killer cells as well as T cells from humans, rodents and other mammalian species (Rao et al. 1997).

References:
- Rao, A., Luo, C., and Hogan, PG. (1997). Transcription factors of the NFAT family: regulation and function. Annual Review of Immunology 15: 707-47.
- Beals, C.R., Clipstone, N.A., Ho, S.N. and Crabtree, G.R. (1997). Nuclear localization of NF-ATc by a calcineurin-dependent, cyclosporin-sensitive intramolecular interaction. Genes & development 11 (7): 824-34.
- Zhu, J. and McKeon, F. (1999). NF-AT activation requires suppression of Crm1-dependent export by calcineurin. Nature. 398(6724): 256-60.
- Serfling, E., Berberich-Siebelt, F., Chuvpilo, S., Jankevics, E., Klein-Hessling, S., Twardzik, T., and Avots, A., (2000). The role of NF-AT transcription factors in T cell activation and differentiation. Biochimica et Biophysica Act 1498 (1): 1-18.
- Matsuda, S., Koyasu, S. (2000). A second target of cyclosporin A and FK506. Tanpakushitsu kakusan koso. 45(11): 1823-1831.
- Bhattacharyya, S., Deb, J., Patra, A.K., Thuy Pham, D.A., Chen, W., Vaeth, M., Berberich-Siebelt, F., Klein-Hessling, S., Lamperti, E.D., Reifenberg, K., Jellusova, J., Schweizer, A., Nitschke, L., Leich, E., Rosenwald, A., Brunner, C., Engelmann, S., Bommhardt, U., Avots, A., Müller, M.R., Kondo, E. and Serfling, E. (2011). NFATc1 affects mouse splenic B cell function by controlling the calcineurin-NFAT signaling network. The Journal of experimental medicine 208 (4): 823-39.
- Flanagan, W.M., Corthésy, B., Bram, R.J. and Crabtree, G.R. (1991). Nuclear association of a T-cell transcription factor blocked by FK-506 and cyclosporin A. Nature 352 (6338): 803-7.
- Maguire O., Tornatore K.M., O'Loughlin K.L., Venuto R.C., Minderman H.(2013). Nuclear translocation of nuclear factor of activated T cells (NFAT) as a quantitative pharmacodynamic parameter for tacrolimus.